Reaction: H(+) (MNXM1) [side 1] + ADP (MNXM40333) [side 1] + all-trans-hexaprenyl diphosphate (MNXM726465) [side 2] + phosphate (MNXM9) [side 1] = ATP (MNXM3) [side 1] + all-trans-hexaprenyl diphosphate (MNXM726465) [side 1] + H2O (WATER) [side 1]
Mass and charge balanced. Transport between compartments.

The same reaction in each source database:
- ModelSEED: H2O [inside] + ATP [inside] + all-trans-Hexaprenyl diphosphate [inside] = ADP [inside] + Phosphate [inside] + H+ [inside] + all-trans-Hexaprenyl diphosphate [outside]

Names: 3.6.3.1-RXN.ce.maizeexp.ALL-TRANS-HEXAPRENYL-DIPHOSPHATE_ALL-TRANS-HEXAPRENYL-DIPHOSPHATE
EC numbers: 3.6.3.1 (Transferred entry: 7.6.2.1)
Source identifiers: ModelSEED rxn37983
MetaNetX MNXR182511
